Organism: Arabidopsis thaliana
Source: AraCyc PMN 17

Steps:
1. D-glucopyranose + ATP => D-glucopyranose 6-phosphate + ADP + H+ (EC 2.7.1.1, 2.7.1.2)
   enzyme: hexokinase, encoded by AT1G47845, AT5G62573
   enzyme: hexokinase, encoded by HXK2 (AT2G19860); evidence: PMID 9014361, 10402427. Note: The Arabidopsis thaliana gene HXK2 was selected for its ability to complement the phenotype of the hxk1 hxk2 yeast double mutant, which completely lacks hexokinase (HXK) activity. The gene allowed the recombinant yeast strains to grown on media supplemented with fructose [PMID 9014361]. In spite of their ability to confer fructose utilization to the recombinant yeast, the enzyme encoded by this gene is unlikely to be a fructokinase as it is able to phosphorylate glucose (data not shown in [PMID 9014361]). A later study showed that its paralog Hexokinase-1 was indeed able to catalyze the phosphorylation of both glucose and fructose [PMID 10402427], although the enzyme shows a definite preference for the former. This, however, has not been demonstrated for the enzyme encoded by HXK2.
   enzyme: glucokinase, encoded by AT4G37840, AT3G20040, AT1G50460
   enzyme: hexokinase, encoded by HXK1 (AT4G29130); evidence: PMID 10402427, 9014361, 16376570. Note: The Arabidopsis thaliana gene HXK1 was selected for its ability to complement the phenotype of the hxk1 hxk2 yeast double mutant, which completely lacks hexokinase (HXK) activity. The gene allowed the recombinant yeast strains to grown on media supplemented with fructose [PMID 9014361]. In spite of their ability to confer fructose utilization to the recombinant yeast, the enzyme encoded by this gene is unlikely to be a fructokinase as it is able to phosphorylate glucose (data not shown [PMID 9014361]). However, a later study showed that the enzyme was indeed able to catalyze the phosphorylation of both glucose and fructose [PMID 10402427], although the enzyme shows a definite preference for the former.
   enzyme: glucokinase//fructokinase, encoded by AT1G47840
2. α-D-glucose 6-phosphate <=> β-D-fructofuranose 6-phosphate (EC 5.3.1.9)
   enzyme: glucose-6-phosphate isomerase, encoded by AT5G42740
   enzyme: phosphoglucose isomerase, encoded by PGI1 (AT4G24620); evidence: PMID 10806248. Note: An Arabidopsis mutant (pgi1-1) with a missense mutation of the PGI1 gene has a reduced plastidic phosphoglucose isomerase (PGI) activity representing only 6.5% of that of the wild-type [PMID 10806248]. The mutant is deficient in starch synthesis.
3. L-glutamine + β-D-fructofuranose 6-phosphate <=> L-glutamate + D-glucosamine 6-phosphate (EC 2.6.1.16)
   enzyme: glucosamine:fructose-6-phosphate aminotransferase, encoded by GFAT (AT3G24090); evidence: PMID 12000639, 16408321. Note: GFAT is a L-glutamine D-fructose- 6-phosphate amidotransferase that likely plays a role in UDP-α-N-acetyl-D-glucosamine biosynthesis based on an in vitro assay. Interestingly, in contrast to a GFAT from chlorella virus PCBV-1, overexpression of the Arabidopsis enzyme in tobacco cell cultures did not lead to an increased accumulation of hexosamines. However, other euakaryotic GFATs with similar sequences are subject to UDP-α-N-acetyl-D-glucosamine-mediated negative feedback [PMID 16408321]. If the Arabidopsis enzyme is subject to the same inihibition, it could explain the apparently contradictory in vitro and in vivo behavior of this enzyme.
4. D-glucosamine 6-phosphate + acetyl-CoA => N-acetyl-D-glucosamine 6-phosphate + H+ + coenzyme A (EC 2.3.1.4)
   no enzyme is linked to this step in the database
5. N-acetyl-D-glucosamine 6-phosphate <=> N-acetyl-α-D-glucosamine 1-phosphate (EC 5.4.2.3)
   enzyme: phosphoacetylglucosamine mutase, encoded by AT5G18070; evidence: PMID 8329681
6. UTP + N-acetyl-α-D-glucosamine 1-phosphate + H+ => UDP-N-acetyl-α-D-glucosamine + pyrophosphate (EC 2.7.7.23)
   enzyme: N-acetylglucosamine-1-phosphate uridylyltransferase, encoded by AT2G35020; evidence: PMID 20557289. Note: UDP-N-acetylglucosamine (UDP-GlcNAc) is an essential precursor for glycoprotein and glycolipid biosynthesis in plants and it can also serve as a regulatory modification on signaling proteins. This enzyme, GlcNAc1pUT2, is capable of synthesizing UDP-N-acetyl-α-D-glucosamine (UDP-GlcNAc) from UTP and N-acetyl-α-D-glucosamine 1-phosphate in vitro [PMID 20557289]. It can also catalyze the reverse reaction using UDP-GlcNAc and the less common 4-epimer, UDP-N-acetyl-D-galactosamine (UDP-GalNAc) [PMID 20557289]. In addition, unlike the related protein GlcNAc1pUT1, this enzyme can also act on α-D-glucopyranose 1-phosphate.
   enzyme: N-acetylglucosamine-1-phosphate uridylyltransferase, encoded by AT1G31070; evidence: PMID 20557289. Note: UDP-N-acetylglucosamine (UDP-GlcNAc) is an essential precursor for glycoprotein and glycolipid biosynthesis in plants and it can also serve as a regulatory modification on signaling protein. This enzyme, GlcNAc1pUT1, is capable of synthesizing UDP-N-acetyl-α-D-glucosamine (UDP-GlcNAc) from UTP and N-acetyl-α-D-glucosamine 1-phosphate in vitro [PMID 20557289]. It can also catalyze the reverse reaction using UDP-GlcNAc and the less common 4-epimer, UDP-N-acetyl-D-galactosamine (UDP-GalNAc) [PMID 20557289]. The enzyme requires divalent cations, such as Mg2+ or Mn2+ to be active, but cannot utilize Ca2+. The enzyme maintains GlcNAc1pUT activity across a wide range of pH values and temperatures, but, shows optimum activity at a pH 7.6-8.0 and a temperature of 30-37 °C [PMID 20557289]. The enzyme appeared to be quite specific and did not show activity in vitro with several other nucleotide triphosphates or other sugar-1-phosphates [PMID 20557289].

Genes (17): AT1G47845, HXK2, HKL3, ATHXK4, AT5G62573, HKL1, HXK1, HXK3, AT5G42740, PGI1, GFAT, DRT101, GlcNAc1pUT2, GlcNAc1pUT1, USP, GNA1, AT1G26220

Pathway name: UDP-N-acetyl-D-glucosamine biosynthesis II

Identifier: UDPNACETYLGALSYN-PWY
Pathway class: UDP-N-acetyl-D-glucosamine Biosynthesis
Linked pathways: UDP-N-acetyl-α-D-glucosamine -> a 1-phosphatidyl-1D-myo-inositol + UDP-N-acetyl-α-D-glucosamine => a 6-(N-acetyl-α-D-glucosaminyl)-1-phosphatidyl-1D-myo-inositol + UDP + H+ -> protein N-glycosylation initial phase (eukaryotic)
References: PMID 16408321, 14555471, 9641678

Summary:
Supporting evidence for this pathway in Arabidopsis thaliana col: This pathway is on the list of Common Viridiplantae Pathways (CVP) generated for the COMET project, which includes pathways that are thought to be present in all or most Viridiplantae species including algae. All UPP pathways are automatically imported into databases regardless of Pathologic predictions. Summary from MetaCyc: In both eukaryotes and prokaryotes, sugar and amino sugar residues are converted to sugar nucleotides prior to their incorporation into structural polysaccharides via UDP-sugar transferases. In this pathway, UDP-N-acetyl-D-glucosamine (UDP-GlcNAc) is the amino sugar nucleotide donor of N-acetyl-D-glucosamine (GlcNAc) residues for the biosynthesis of glycosylated proteins and cell surface structures. Two variations of this pathway exist, one in eukaryotes and one in prokaryotes. In the eukaryotic pathway shown here, fructose-6-phosphate produced during glycolysis (see pathway glycolysis III (from glucose)) is transaminated and isomerized to glucosamine-6-phosphate, followed by acetylation to N-acetyl-D-glucosamine-6-phosphate, isomerization to N-acetyl-D-glucosamine-1-phosphate, and uridylation to UDP-GlcNAc. In prokaryotes, the first and last reactions are similar to those of eukaryotes, but in the second and third reactions, glucosamine-6-phosphate is isomerized to glucosamine-1-phosphate, followed by its N acetylation to N-acetyl-D-glucosamine-1-phosphate (see pathway UDP-N-acetyl-D-glucosamine biosynthesis I). Reviewed in [PMID 16408321]. In eukaryotes this cytosolic pathway is highly regulated. UDP-GlcNAc donates GlcNAc residues for the biosynthesis of several classes of compounds, including N-linked glycans (see pathway protein N-glycosylation initial phase (eukaryotic)), glycosylphosphatidylinositol (GPI)-anchored proteins, glycolipids, and chitin, a homopolymer of GlcNac (in [PMID 14555471]). This pathway has been well studied both genetically and biochemically in yeast. The first committed, rate-limiting, step in hexosamine de novo biosynthesis is catalyzed by glucosamine-6-phosphate synthase (glutamine-fructose-6-phosphate amidotransferase). It is essentially irreversible and is regulated at the transcriptional and posttranslational levels, including feedback inhibition by UDP-GlcNAc (reviewed in [PMID 16408321]). This pathway has received consderable attention since it has the potential to influence both leptin production [PMID 9641678] and leptin responsiveness [PMID 23493533, 25446204]. In some bacteria, some fungi (but not yeast), and metazoa, UDP-GlcNAc can be converted to UDP-N-acetyl-D-galactosamine by UDP-N-acetyl-D-glucosamine 4-epimerase. N-acetyl-D-galactosamine is a component of several different kinds of cell surface structures and glycosylated proteins (see pathway UDP-N-acetyl-D-galactosamine biosynthesis I). A UDP-N-acetylglucosamine 2-epimerase (EC 5.1.3.14) produces UDP-N-acetyl-D-mannosamine for N-glycosylated mannoprotein biosynthesis. Reviewed in [PMID 16408321].
